Olfr122 (MGI:MGI:2177505)
Organism: Mus musculus
Type: Gene Ontology causal activity model

Annotated activities:
- Or10al6 acts causally upstream of or within sensory perception of smell [sequence alignment: PMID 14611657]
- Or10al6 acts causally upstream of or within G protein-coupled receptor signaling pathway [sequence alignment: PMID 14611657]
- Or10al6 has olfactory receptor activity [sequence alignment: PMID 14611657]
Other statements:
- Or10al6 (located in membrane) [sequence alignment: PMID 14611657]